Fragile X syndrome
KEGG disease H00465
Category: Chromosomal abnormality

Fragile X syndrome (FXS) is a cognitive disorder caused by silencing of the fragile X mental retardation 1 gene (FMR1). Absence of the associated protein FMRP leads to the dysregulation of many genes creating a phenotype of ADHD, anxiety, epilepsy and autism.There are also several physical features commonly associated with FXS, including elongated faces, prominent ears, and macroorchidism. The most prevalent genetic aberration at the FMR1 locus arises from a noncoding CGG repeat in the 5'untranslated region.

[Genes]
  FMR1 (fragile X messenger ribonucleoprotein 1)

[Pathways]
  Nucleocytoplasmic transport (hsa03013)

[Networks]
  Cytoskeleton in neurons (nt06541)

[Classification]
  Human diseases in ICD-11 classification > 20 Developmental anomalies > Chromosomal anomalies, excluding gene mutations > Sex chromosome anomalies > LD55  Fragile X chromosome
  Pathway-based classification of diseases > Cellular processes > nt06541  Cytoskeleton in neurons

[Comment]
  See also H01731 Fragile X tremor/ataxia syndrome (FXTAS).
  (FXR) Full mutation expansions (>200 CGG repeats)
  (FXTAS) Smaller expansions in the premutation range (55-200 CGG repeats)

[Cross-references]
  ICD-11: LD55
  MeSH: D005600
  OMIM: 300624

[References]
  Napoli I et al. The fragile X syndrome protein represses activity-dependent translation through CYFIP1, a new 4E-BP. Cell 134:1042-54 (2008) doi:10.1016/j.cell.2008.07.031
  Pfeiffer BE and Huber KM. The state of synapses in fragile X syndrome. Neuroscientist 15:549-67 (2009) doi:10.1177/1073858409333075
  Bhogal B and Jongens TA. Fragile X syndrome and model organisms: identifying potential routes of therapeutic intervention. Dis Model Mech 3:693-700 (2010) doi:10.1242/dmm.002006
